Early onset schizophrenia
Organism: Homo sapiens
Source: DisGeNet, disease

Members (3):
DNMT3B, NDUFS1, SOX10